ModelSEED biochemistry: EC 2.4.1 (part 8 of 14)

1594 reactions.

RXN-11291.c (rxn21612): 2 GlcNAc-(1->4)-MurNAc(oyl-L-Ala-gamma-D-Glu-L-Lys-(Gly)5-D-Ala-D-Ala)-diphosphoundecaprenol <=> H+ + Bactoprenyl diphosphate + [N-acetylglucosamine-N-acetylmuramoyl-L-alanyl-D-glutamyl-L-lysyl-(Gly5)-D-alanyl-D-alanine]2 diphospho-undecaprenyl. EC 2.4.1.129; MetaCyc RXN-11291
RXN-11301.c (rxn21617): 2 GlcNAc-(1->4)-MurNAc-pentapeptide-diphospho-decaprenol <=> H+ + (2Z,6Z,10Z,14Z,18Z,22Z,26Z,30Z,34E)-Decaprenyl diphosphate + [N-acetylglucosamine-N-acetylmuramoyl-L-alanyl-D-glutamyl-L-lysyl-D-alanyl-D-alanine]2 diphospho-decaprenyl. EC 2.4.1.129; MetaCyc RXN-11301
RXN-11348.c (rxn21659): 2 N-acetylmuramoyl-L-alanyl-D-isoglutaminyl-N-(beta-D-asparaginyl)-L-lysyl-D-alanine-diphosphoundecaprenyl-N-acetylglucosamine <=> H+ + Bactoprenyl diphosphate + a peptidoglycan dimer (tetrapeptide). EC 2.4.1.129; MetaCyc RXN-11348
RXN-11350.c (rxn21662): 2 N-acetylmuramoyl-L-alanyl-D-isoglutaminyl-N-(beta-D-asparaginyl)-L-lysyl-D-alanyl-D-alanine-diphosphoundecaprenyl-N-acetylglucosamine <=> H+ + Bactoprenyl diphosphate + a peptidoglycan dimer (E. faeciums). EC 2.4.1.129; MetaCyc RXN-11350
peptidoglycan glycosyltransferase (rxn26334): 2 GlcNAc-(1->4)-MurNAc-pentapeptide-diphosphoundecaprenol <=> H+ + Bactoprenyl diphosphate + [N-acetylglucosamine-N-acetylmuramoyl-L-alanyl-D-glutamyl-L-lysyl-D-alanyl-D-alanine]2 diphospho-undecaprenyl. EC 2.4.1.129; MetaCyc RXN0-5405; also called PG-II; [poly-N-acetyl-D-glucosaminyl-(1->4)-(N-acetyl-D-muramoylpentapeptide)]-diphosphoundecaprenol:[N-acetyl-D-glucosaminyl-(1->4)-N-acetyl-D-muramoylpentapeptide]-diphosphoundecaprenol disaccharidetransferase; bactoprenyldiphospho-N-acetylmuramoyl-(N-acetyl-D-glucosaminyl)-pentapeptide:peptidoglycan N-acetylmuramoyl-N-acetyl-D-glucosaminyltransferase; penicillin binding protein (3 or 1B)
peptidoglycan glycosyltransferase (rxn26335): 2 GlcNAc-(1->4)-MurNAc-pentapeptide-diphosphoundecaprenol <=> H+ + Bactoprenyl diphosphate + [N-acetylglucosamine-N-acetylmuramoyl-L-alanyl-D-glutamyl-L-lysyl-D-alanyl-D-alanine]2 diphospho-undecaprenyl. EC 2.4.1.129; MetaCyc RXN0-5405; also called PG-II; [poly-N-acetyl-D-glucosaminyl-(1->4)-(N-acetyl-D-muramoylpentapeptide)]-diphosphoundecaprenol:[N-acetyl-D-glucosaminyl-(1->4)-N-acetyl-D-muramoylpentapeptide]-diphosphoundecaprenol disaccharidetransferase; bactoprenyldiphospho-N-acetylmuramoyl-(N-acetyl-D-glucosaminyl)-pentapeptide:peptidoglycan N-acetylmuramoyl-N-acetyl-D-glucosaminyltransferase; penicillin binding protein (3 or 1B); obsolete duplicate of rxn26334
unnamed reaction (rxn40626): Bactoprenyl diphosphate => GlcNAc-(1->4)-MurNAc-pentapeptide-diphosphoundecaprenol. EC 2.4.1.129; not balanced as written (MI:C:-40/H:-63/N:-8/O:-21|CI:1)
GDP-Man:Man3GlcNAc2-PP-Dol alpha-1,2-mannosyltransferase (rxn24085): 2 GDP-mannose + CPD-5162 <=> 2 GDP + 2 H+ + CPD-5164. EC 2.4.1.131; MetaCyc RXN-5464; also called ALG11; ALG11 mannosyltransferase; At2G40190 (gene name); GDP-D-mannose:D-Man-alpha-(1->3)-[D-Man-alpha-(1->6)]-D-Man-beta-(1->4)-D-GlcNAc-beta-(1->4)-D-GlcNAc-diphosphodolichol alpha-1,2-mannosyltransferase
GDP-Man:Man3GlcNAc2-PP-Dol alpha-1,2-mannosyltransferase (rxn24086): 2 GDP-mannose + CPD-5162 <=> 2 GDP + 2 H+ + CPD-5164. EC 2.4.1.131; MetaCyc RXN-5464; also called ALG11; ALG11 mannosyltransferase; At2G40190 (gene name); GDP-D-mannose:D-Man-alpha-(1->3)-[D-Man-alpha-(1->6)]-D-Man-beta-(1->4)-D-GlcNAc-beta-(1->4)-D-GlcNAc-diphosphodolichol alpha-1,2-mannosyltransferase; obsolete duplicate of rxn24085
glycosyl transferase family 1 protein (rxn31300): GDP-mannose + G10526 <=> GDP + G00006. EC 2.4.1.131; not balanced as written (CPDFORMERROR)
glycosyl transferase family 1 protein (rxn31715): GDP-mannose + (GlcNAc)2(Man)4(PP-Dol)1 <=> GDP + (GlcNAc)2(Man)5(PP-Dol)1. EC 2.4.1.131; KEGG R06128; not balanced as written (CPDFORMERROR)
GDPmannose:glycolipid 1,3-alpha-D-mannosyltransferase (rxn06834): GDP-mannose + Man-beta1->4GlcNAc-beta1->4GlcNAc-PP-Dol <=> GDP + H+ + Man-alpha1->3Man-beta1->4GlcNAc-beta1->4GlcNAc-PP-Dol. EC 2.4.1.132; KEGG R05002
Alg2 mannosyltransferase (ambiguous) (rxn24081): GDP-mannose + ALPHA-D-MANNOSYLCHITOBIO <=> GDP + H+ + CPD-5161. EC 2.4.1.132; MetaCyc RXN-5462; also called ALG2 (gene name, ambiguous); GDP-D-mannose:D-Man-beta-(1->4)-D-GlcNAc-beta-(1->4)-D-GlcNAc-diphosphodolichol 3-alpha-mannosyltransferase; GDP-Man:Man1GlcNAc2-PP-Dol alpha-1,3-mannosyltransferase; GDP-Man:Man1GlcNAc2-PP-dolichol alpha-1,3-mannosyltransferase
Alg2 mannosyltransferase (ambiguous) (rxn24082): GDP-mannose + ALPHA-D-MANNOSYLCHITOBIO <=> GDP + H+ + CPD-5161. EC 2.4.1.132; MetaCyc RXN-5462; also called ALG2 (gene name, ambiguous); GDP-D-mannose:D-Man-beta-(1->4)-D-GlcNAc-beta-(1->4)-D-GlcNAc-diphosphodolichol 3-alpha-mannosyltransferase; GDP-Man:Man1GlcNAc2-PP-Dol alpha-1,3-mannosyltransferase; GDP-Man:Man1GlcNAc2-PP-dolichol alpha-1,3-mannosyltransferase; obsolete duplicate of rxn24081, rxn38390
Mannosyltransferase II (rxn27513): GDP-mannose + Lipid-linked-mannosyl-oligos <=> Lipid-linked-13-mannosyl-mannose-oligos. EC 2.4.1.132; also called Glycolipid 3-alpha-mannosyltransferase; not balanced as written (CPDFORMERROR)
glycosyl transferase family 1 protein (rxn31287): GDP-mannose + G00003 <=> GDP + G00004. EC 2.4.1.132; not balanced as written (CPDFORMERROR)
glycolipid 3-alpha-mannosyltransferase (rxn38390): GDP-mannose + ALPHA-D-MANNOSYLCHITOBIO <=> GDP + H+ + CPD-5161. EC 2.4.1.132; MetaCyc RXN-5462; also called ALG2 (gene name, ambiguous); Alg2 mannosyltransferase (ambiguous); GDP-D-mannose:D-Man-beta-(1->4)-D-GlcNAc-beta-(1->4)-D-GlcNAc-diphosphodolichol 3-alpha-mannosyltransferase; GDP-Man:Man1GlcNAc2-PP-Dol alpha-1,3-mannosyltransferase; obsolete duplicate of rxn24081, rxn24082
UDP-galactose:O-beta-D-xylosylprotein 4-beta-D-galactosyltransferase (rxn17511): UDP-galactose + Core-Protein-L-Ser-Xyl <=> UDP + H+ + CPD-8202. EC 2.4.1.133; MetaCyc 2.4.1.133-RXN; also called UDP-D-galactose:D-xylose galactosyltransferase; UDP-D-galactose:xylose galactosyltransferase; galactosyltransferase I; uridine diphosphogalactose-xylose galactosyltransferase
UDP-galactose:O-beta-D-xylosylprotein 4-beta-D-galactosyltransferase (rxn17512): UDP-galactose + Core-Protein-L-Ser-Xyl <=> UDP + H+ + CPD-8202. EC 2.4.1.133; MetaCyc 2.4.1.133-RXN; also called UDP-D-galactose:D-xylose galactosyltransferase; UDP-D-galactose:xylose galactosyltransferase; galactosyltransferase I; uridine diphosphogalactose-xylose galactosyltransferase; obsolete duplicate of rxn17511
unnamed reaction (rxn42169): Core-Protein-L-Ser-Xyl + UDP-D-galactopyranose <=> UDP + H+ + CPD-8202. EC 2.4.1.133; MetaCyc 2.4.1.133-RXN
galactosyltransferase II (rxn17513): UDP-galactose + CPD-8202 <=> UDP + H+ + Gal-Gal-Xyl-Proteins. EC 2.4.1.134; MetaCyc 2.4.1.134-RXN; also called UDP-galactose:4-beta-D-galactosyl-O-beta-D-xylosylprotein 3-beta-D-galactosyltransferase; galactosylxylosylprotein 3-beta-galactosyltransferase; uridine diphosphogalactose-galactosylxylose galactosyltransferase
galactosyltransferase II (rxn17514): UDP-galactose + CPD-8202 <=> UDP + H+ + Gal-Gal-Xyl-Proteins. EC 2.4.1.134; MetaCyc 2.4.1.134-RXN; also called UDP-galactose:4-beta-D-galactosyl-O-beta-D-xylosylprotein 3-beta-D-galactosyltransferase; galactosylxylosylprotein 3-beta-galactosyltransferase; uridine diphosphogalactose-galactosylxylose galactosyltransferase; obsolete duplicate of rxn17513
unnamed reaction (rxn46985): CPD-8202 + UDP-D-galactopyranose <=> UDP + H+ + Gal-Gal-Xyl-Proteins. EC 2.4.1.134; MetaCyc 2.4.1.134-RXN
UDPglucuronate:3-beta-D-galactosyl-4-beta-D-galactosyl-O-beta-D-xylosylprotein D-glucuronosyltransferase (rxn06743): UDPglucuronate + 3-beta-D-Galactosyl-4-beta-D-galactosyl-O-beta-D-xylosylprotein <=> UDP + H+ + beta-D-Glucuronyl-1,3-D-galactosylproteoglycan. EC 2.4.1.135; KEGG R04607; also called UDPglucuronate:3-beta-D-galactosyl-4-beta-D-galactosyl-O-beta-D-; xylosylprotein D-glucuronosyltransferase
glucuronosyltransferase I (rxn17515): UDPglucuronate + Gal-Gal-Xyl-Proteins <=> UDP + H+ + GlcA-Gal-Gal-Xyl-Proteins. EC 2.4.1.135; MetaCyc 2.4.1.135-RXN; also called UDP-glucuronate:3-beta-D-galactosyl-4-beta-D-galactosyl-O-beta-D-xylosyl-protein D-glucuronosyltransferase; UDP-glucuronate:3-beta-D-galactosyl-4-beta-D-galactosyl-O-beta-D-xylosylprotein D-glucuronosyltransferase; galactosylgalactosylxylosylprotein 3-beta-glucuronosyltransferase; uridine diphosphate glucuronic acid:acceptor glucuronosyltransferase
glucuronosyltransferase I (rxn17516): UDPglucuronate + Gal-Gal-Xyl-Proteins <=> UDP + H+ + GlcA-Gal-Gal-Xyl-Proteins. EC 2.4.1.135; MetaCyc 2.4.1.135-RXN; also called UDP-glucuronate:3-beta-D-galactosyl-4-beta-D-galactosyl-O-beta-D-xylosyl-protein D-glucuronosyltransferase; UDP-glucuronate:3-beta-D-galactosyl-4-beta-D-galactosyl-O-beta-D-xylosylprotein D-glucuronosyltransferase; galactosylgalactosylxylosylprotein 3-beta-glucuronosyltransferase; uridine diphosphate glucuronic acid:acceptor glucuronosyltransferase; obsolete duplicate of rxn17515, rxn37922
2.4.1.135-RXN.e (rxn37922): UDPglucuronate + Gal-Gal-Xyl-Proteins <=> UDP + H+ + GlcA-Gal-Gal-Xyl-Proteins. EC 2.4.1.135; MetaCyc 2.4.1.135-RXN; also called UDP-glucuronate:3-beta-D-galactosyl-4-beta-D-galactosyl-O-beta-D-xylosyl-protein D-glucuronosyltransferase; UDP-glucuronate:3-beta-D-galactosyl-4-beta-D-galactosyl-O-beta-D-xylosylprotein D-glucuronosyltransferase; galactosylgalactosylxylosylprotein 3-beta-glucuronosyltransferase; glucuronosyltransferase I; obsolete duplicate of rxn17515, rxn17516
unnamed reaction (rxn43956): UDPglucuronate + Gal-Gal-Xyl-Proteins <=> UDP + H+. EC 2.4.1.135; MetaCyc 2.4.1.135-RXN; not balanced as written (MI:C:-26/H:-41/N:-1/O:-22/R:-2)
UDPglucose:gallate beta-D-glucosyltransferase (rxn02361): UDP-glucose + Gallate <=> UDP + beta-Glucogallin. EC 2.4.1.136; dG'0 2.6 +/- 0.7 kcal/mol (eQuilibrator); KEGG R03297; MetaCyc GALLATE-1-BETA-GLUCOSYLTRANSFERASE-RXN; Rhea 15249, 15250, 15251, 15252; also called UDP-glucose-vanillate 1-glucosyltransferase; UDP-glucose:gallate beta-D-glucosyltransferase; UDPglucose:gallate glucosyltransferase; UDPglucose:vanillate 1-O-glucosyltransferase
UDPglucose:vanillate 1-O-glucosyltransferase (rxn19756): Gallate + UDP-GLUCOSE <=> UDP + beta-Glucogallin. EC 2.4.1.136; dG'0 2.0 +/- 0.6 kcal/mol (eQuilibrator); MetaCyc GALLATE-1-BETA-GLUCOSYLTRANSFERASE-RXN; also called UDP-glucose-vanillate 1-glucosyltransferase; UDP-glucose:gallate beta-D-glucosyltransferase; UDPglucose:gallate glucosyltransferase; gallate 1-beta-glucosyltransferase
UDP-galactose:sn-glycerol-3-phosphate 2-alpha-D-galactosyltransferase (rxn00618): UDP-galactose + Glycerol-3-phosphate <=> UDP + H+ + 2-(alpha-D-Galactosyl)-sn-glycerol 3-phosphate. EC 2.4.1.137; dG'0 0.1 +/- 0.8 kcal/mol (eQuilibrator); KEGG R00853; MetaCyc 2.4.1.137-RXN; also called FPS; UDP-alpha-D-galactose:sn-glycerol-3-phosphate 2-alpha-D-galactosyltransferase; UDP-galactose, sn-3-glycerol phosphate:1->2'; UDP-galactose:sn-glycerol-3-phosphate-2-D-galactosyl transferase
unnamed reaction (rxn42369): Glycerol-3-phosphate + UDP-D-galactopyranose <=> UDP + H+ + 2-(alpha-D-Galactosyl)-sn-glycerol 3-phosphate. EC 2.4.1.137; dG'0 -0.5 +/- 0.7 kcal/mol (eQuilibrator); MetaCyc 2.4.1.137-RXN; Rhea 14285, 14286, 14287, 14288
UDP-N-acetyl-D-glucosamine:mannotetraose alpha-N-acetyl-D-glucosaminyltransferase (rxn03166): UDP-N-acetylglucosamine + 1,3-alpha-D-Mannosyl-1,2-alpha-D-mannosyl-1,2-alpha-D-mannosyl-D- mannose <=> UDP + H+ + 1,3-alpha-D-Mannosyl-(1,2-N-acetyl-alpha-D-glucosaminyl)-1,2-alpha- D-mannosyl-1,2-alpha-D-mannosyl-D-mannose. EC 2.4.1.138; KEGG R04619; Rhea 13705, 13706, 13707, 13708; also called UDP-N-acetyl-D-glucosamine:mannotetraose; alpha-N-acetyl-D-glucosaminyltransferase
alpha-N-acetylglucosaminyltransferase (rxn17517): UDP-N-acetylglucosamine + 1,3-alpha-D-Mannosyl-1,2-alpha-D-mannosyl-1,2-alpha-D-mannosyl-D- mannose <=> UDP + H+ + 1,3-alpha-D-mannosyl-1,2-(N-acetyl-alpha-D-glucosaminyl-alpha-D-mannosyl)-1,2-alpha-D-mannosyl-D-mannose. EC 2.4.1.138; MetaCyc 2.4.1.138-RXN; also called UDP-N-acetyl-D-glucosamine:alpha-D-mannosyl-(1->3)-alpha-D-mannosyl-(1->2)-alpha-D-mannosyl-(1->2)-D-mannose alpha-N-acetyl-D-glucosaminyltransferase; UDP-N-acetyl-D-glucosamine:mannotetraose alpha-N-acetyl-D-glucosaminyltransferase; mannotetraose 2-alpha-N-acetylglucosaminyltransferase; uridine diphosphoacetylglucosamine mannoside alpha1->2-alphacetylglucosaminyltransferase
alpha-D-Glucose-1-phosphate:alpha-D-glucose-1-phosphate 4-alpha-D-glucosyltransferase (dephosphorylating) (rxn00703): H2O + 2 Glucose-1-phosphate <=> 2 Phosphate + Maltose. EC 2.4.1.139; dG'0 -4.6 +/- 0.5 kcal/mol (eQuilibrator); KEGG R00957, R06061; MetaCyc MALTOSE-SYNTHASE-RXN; Rhea 22320, 22321, 22322, 22323; also called 4-alpha-D-glucosyltransferase (dephosphorylating); alpha-D-Glucose-1-phosphate:alpha-D-glucose-1-phosphate; alpha-D-glucose-1-phosphate:alpha-D-glucose-1-phosphate 4-alpha-D-glucosyltransferase; maltose synthase
alpha-D-glucose-1-phosphate:alpha-D-glucose-1-phosphate (rxn07026): 2 Phosphate => 2 Glucose-1-phosphate. EC 2.4.1.139; dG'0 -126.5 +/- 1.7 kcal/mol (dGPredictor); also called 4-alpha-D-glucosyltransferase; not balanced as written (MI:C:-12/H:-20/O:-10)
alpha-D-Glucose-1-phosphate:alpha-D-glucose-1-phosphate 4-alpha-D-glucosyltransferase (dephosphorylating) (rxn15102): H2O + 2 Glucose-1-phosphate <=> 2 Phosphate + alpha-Maltose. EC 2.4.1.139; dG'0 -4.5 +/- 0.7 kcal/mol (eQuilibrator); KEGG R00957
alpha-D-Glucose-1-phosphate:alpha-D-glucose-1-phosphate 4-alpha-D-glucosyltransferase (dephosphorylating) (rxn15103): H2O + 2 Glucose-1-phosphate <=> 2 Phosphate + Maltose. EC 2.4.1.139; dG'0 -4.6 +/- 0.5 kcal/mol (eQuilibrator); KEGG R00957, R06061; MetaCyc MALTOSE-SYNTHASE-RXN; Rhea 22320, 22321, 22322, 22323; also called 4-alpha-D-glucosyltransferase (dephosphorylating); alpha-D-Glucose-1-phosphate:alpha-D-glucose-1-phosphate; alpha-D-glucose-1-phosphate:alpha-D-glucose-1-phosphate 4-alpha-D-glucosyltransferase; maltose synthase; obsolete duplicate of rxn00703, rxn15568
alpha-D-glucose-1-phosphate:alpha-D-glucose-1-phosphate 4-alpha-D-glucosyltransferase (rxn15568): H2O + 2 Glucose-1-phosphate <=> 2 Phosphate + Maltose. EC 2.4.1.139; dG'0 -4.6 +/- 0.5 kcal/mol (eQuilibrator); KEGG R00957, R06061; MetaCyc MALTOSE-SYNTHASE-RXN; Rhea 22320, 22321, 22322, 22323; also called 4-alpha-D-glucosyltransferase (dephosphorylating); alpha-D-Glucose-1-phosphate:alpha-D-glucose-1-phosphate; alpha-D-Glucose-1-phosphate:alpha-D-glucose-1-phosphate 4-alpha-D-glucosyltransferase (dephosphorylating); alpha-D-glucose-1-phosphate:alpha-D-glucose-1-phosphate 4-alpha-D-glucosyltransferase (dephosphorylating); obsolete duplicate of rxn00703, rxn15103
alternansucrase (rxn17518): Sucrose + Alpha-D-Glucans <=> Alternans. EC 2.4.1.140; MetaCyc 2.4.1.140-RXN; also called sucrose-1,6(3)-alpha-glucan 6(3)-alpha-glucosyltransferase; sucrose:(1->6)[(1->3)]-alpha-D-glucan 6(3)-alpha-D-glucosyltransferase; sucrose:1,6(1,3)-alpha-D-glucan 6(3)-alpha-D-glucosyltransferase; sucrose:1,6-, 1,3-alpha-D-glucan 3-alpha- and 6-alpha-D-glucosyltransferase; not balanced as written (MI:C:-12/H:-22/O:-11)
UDP-N-acetyl-D-glucosamine:N-acetyl-D-glucosaminyl diphosphodolichol N-acetyl-D-glucosaminyltransferase (rxn06709): UDP-N-acetylglucosamine + N-Acetyl-D-glucosaminyldiphosphodolichol <=> UDP + H+ + Chitobiosyldiphosphodolichol. EC 2.4.1.141; KEGG R04494; also called N-acetyl-D-glucosaminyltransferase; UDP-N-acetyl-D-glucosamine:N-acetyl-D-glucosaminyl diphosphodolichol
N,N'-diacetylchitobiosylpyrophosphoryldolichol synthase (rxn17519): UDP-N-acetylglucosamine + CPD-190 <=> UDP + H+ + NN-DIACETYLCHITOBIOSYLDIPHOSPHODOLICHO. EC 2.4.1.141; MetaCyc 2.4.1.141-RXN; also called N-acetylglucosaminyldiphosphodolichol N-acetylglucosaminyltransferase; UDP-GlcNAc:dolichyl-pyrophosphoryl-GlcNAc GlcNAc transferase; UDP-N-acetyl-D-glucosamine:N-acetyl-D-glucosaminyl-diphosphodolichol N-acetyl-D-glucosaminyltransferase; uridine diphosphoacetylglucosamine-dolichylacetylglucosamine pyrophosphate acetylglucosaminyltransferase
N,N'-diacetylchitobiosylpyrophosphoryldolichol synthase (rxn17520): UDP-N-acetylglucosamine + CPD-190 <=> UDP + H+ + NN-DIACETYLCHITOBIOSYLDIPHOSPHODOLICHO. EC 2.4.1.141; MetaCyc 2.4.1.141-RXN; also called N-acetylglucosaminyldiphosphodolichol N-acetylglucosaminyltransferase; UDP-GlcNAc:dolichyl-pyrophosphoryl-GlcNAc GlcNAc transferase; UDP-N-acetyl-D-glucosamine:N-acetyl-D-glucosaminyl-diphosphodolichol N-acetyl-D-glucosaminyltransferase; uridine diphosphoacetylglucosamine-dolichylacetylglucosamine pyrophosphate acetylglucosaminyltransferase; obsolete duplicate of rxn17519
glycosyltransferase family protein 28 or hypothetical protein (rxn31711): UDP-N-acetylglucosamine + N-Acetyl-D-glucosaminyldiphosphodolichol <=> UDP + G00002. EC 2.4.1.141; not balanced as written (CPDFORMERROR)
GDPmannose:chitobiosyldiphosphodolichol beta-D-mannosyltransferase (rxn06712): GDP-mannose + Chitobiosyldiphosphodolichol <=> GDP + H+ + Man-beta1->4GlcNAc-beta1->4GlcNAc-PP-Dol. EC 2.4.1.142; KEGG R04502
GDP-mannose:chitobiosyldiphosphodolichol beta-D-mannosyltransferase (rxn17521): GDP-mannose + NN-DIACETYLCHITOBIOSYLDIPHOSPHODOLICHO <=> GDP + H+ + ALPHA-D-MANNOSYLCHITOBIO. EC 2.4.1.142; MetaCyc 2.4.1.142-RXN; also called GDP-mannose-dolichol diphosphochitobiose mannosyltransferase; chitobiosyldiphosphodolichol beta-mannosyltransferase; guanosine diphosphomannose-dolichol diphosphochitobiose mannosyltransferase
GDP-mannose:chitobiosyldiphosphodolichol beta-D-mannosyltransferase (rxn17522): GDP-mannose + NN-DIACETYLCHITOBIOSYLDIPHOSPHODOLICHO <=> GDP + H+ + ALPHA-D-MANNOSYLCHITOBIO. EC 2.4.1.142; MetaCyc 2.4.1.142-RXN; also called GDP-mannose-dolichol diphosphochitobiose mannosyltransferase; chitobiosyldiphosphodolichol beta-mannosyltransferase; guanosine diphosphomannose-dolichol diphosphochitobiose mannosyltransferase; obsolete duplicate of rxn17521
glycosyl transferase family 1 protein (rxn31286): GDP-mannose + Chitobiosyldiphosphodolichol <=> GDP + G00003. EC 2.4.1.142; not balanced as written (CPDFORMERROR)
glycosyl transferase family 1 protein (rxn31712): GDP-mannose + G00002 <=> GDP + (GlcNAc)2(Man)1(PP-Dol)1. EC 2.4.1.142; not balanced as written (CPDFORMERROR)
UDP-N-acetyl-D-glucosamine:glycoprotein (N-acetyl-D-glucosamine to alpha-D-mannosyl-1,6-(R1)-beta-D-mannosyl-R2) beta-1,2-N-acetyl-D-glucosaminyltransferase (rxn03178): UDP-N-acetylglucosamine + alpha-D-Mannosyl-1,6-(N-acetyl-beta-D-glucosaminyl-1,2-alpha-D- mannosyl-1,3)-beta-D-mannosyl-R <=> UDP + H+ + N-Acetyl-beta-D-glucosaminyl-1,2-alpha-D-mannosyl-1,6-(N-acetyl- beta-D-glucosaminyl-1,2-alpha-D-mannosyl-1,3)-beta-D-mannosyl-R. EC 2.4.1.143; KEGG R04653; also called UDP-N-acetyl-D-glucosamine:glycoprotein (N-acetyl-D-glucosamine to; alpha-D-mannosyl-1,6-(R1)-beta-D-mannosyl-R2); beta-1,2-N-acetyl-D-glucosaminyltransferase
UDP-N-acetyl-D-glucosamine:6-(alpha-D-mannosyl)-beta-D-mannosyl-glycoprotein 2-beta-N-acetyl-D-glucosaminyltransferase (rxn07222): UDP-N-acetylglucosamine + 6-(alpha-D-Mannosyl)-beta-D-mannosyl-R <=> UDP + H+ + 6-(2-[N-Acetyl-beta-D-glucosaminyl]-alpha-D-mannosyl)-beta-D- mannosyl-R. EC 2.4.1.143; KEGG R07258; also called UDP-N-acetyl-D-glucosamine:6-(alpha-D-mannosyl)-beta-D-mannosyl-; glycoprotein 2-beta-N-acetyl-D-glucosaminyltransferase
UDP-GlcNAc:mannoside alpha1-6 acetylglucosaminyltransferase (rxn17523): UDP-N-acetylglucosamine + 6-a-D-mannosyl-b-D-mannosyl-R <=> UDP + H+ + NAc-Glc-Man-Man-R. EC 2.4.1.143; MetaCyc 2.4.1.143-RXN; also called GnTII; N-acetylglucosaminyltransferase II; N-glycosyl-oligosaccharide-glycoprotein N-acetylglucosaminyltransferase II; UDP-N-acetyl-D-glucosamine:6-(alpha-D-mannosyl)-beta-D-mannosyl-glycoprotein 2-beta-N-acetyl-D-glucosaminyltransferase
alpha-1,6-mannosyl-glycoprotein beta-1,2-N-acetylglucosaminyltransferase (rxn24490): UDP-N-acetylglucosamine + MANNOSYL-ETCETERA-MANNOSYL-R <=> UDP + H+ + ACETYL-GLUCOSAMINYL-ETCETERA-MANNOSYL-R. EC 2.4.1.143; MetaCyc RXN-7869; also called II; N-glycosyl-oligosaccharide-glycoprotein N-acetylglucosaminyltransferase
2.4.1.143-RXN.e (rxn37923): UDP-N-acetylglucosamine + 6-a-D-mannosyl-b-D-mannosyl-R <=> UDP + H+ + NAc-Glc-Man-Man-R. EC 2.4.1.143; MetaCyc 2.4.1.143-RXN; also called GnTII; N-acetylglucosaminyltransferase II; N-glycosyl-oligosaccharide-glycoprotein N-acetylglucosaminyltransferase II; UDP-GlcNAc:mannoside alpha1-6 acetylglucosaminyltransferase; obsolete duplicate of rxn17523
alpha-1,6-mannosyl-glycoprotein beta-1,2-N-acetylglucosaminyltransferase (rxn38438): UDP-N-acetylglucosamine + MANNOSYL-ETCETERA-MANNOSYL-R <=> UDP + H+ + ACETYL-GLUCOSAMINYL-ETCETERA-MANNOSYL-R. EC 2.4.1.143; MetaCyc RXN-7869; also called II; N-glycosyl-oligosaccharide-glycoprotein N-acetylglucosaminyltransferase; obsolete duplicate of rxn24490
unnamed reaction (rxn44597): UDP-N-acetylglucosamine + 2-N-linked-Glycan <=> UDP + H+. EC 2.4.1.143; MetaCyc 2.4.1.143-RXN; not balanced as written (MI:C:-54/H:-89/N:-6/O:-37/R:-2|CI:-1)
UDP-N-acetyl-D-glucosamine:beta-D-mannosyl-glycoprotein 4-beta-N-acetyl-D-glucosaminyltransferase (rxn07223): UDP-N-acetylglucosamine + beta-D-Mannosyl-R <=> UDP + H+ + 4-(N-Acetyl-beta-D-glucosaminyl)-beta-D-mannosyl-R. EC 2.4.1.144; KEGG R07259; also called 4-beta-N-acetyl-D-glucosaminyltransferase; UDP-N-acetyl-D-glucosamine:beta-D-mannosyl-glycoprotein
UDP-N-acetyl-D-glucosamine:beta-D-mannosyl-glycoprotein 4-beta-N-acetyl-D-glucosaminyltransferase (rxn17524): UDP-N-acetylglucosamine + b-D-mannosyl-R <=> UDP + H+ + NAc-glucosaminyl-b-D-mannosyl-R. EC 2.4.1.144; MetaCyc 2.4.1.144-RXN; also called GnTIII; N-acetylglucosaminyltransferase III; N-glycosyl-oligosaccharide-glycoprotein N-acetylglucosaminyltransferase III; beta-1,4-mannosyl-glycoprotein 4-beta-N-acetylglucosaminyltransferase
III (rxn24491): UDP-N-acetylglucosamine + DI-N-ACETYL-BETA-D-GLUCOSAMINYL <=> UDP + H+ + TRI-N-ACETYL-BETA-D-GLUCOSAMINYL. EC 2.4.1.144; MetaCyc RXN-7871; also called N-glycosyl-oligosaccharide-glycoprotein N-acetylglucosaminyltransferase; beta-1,4-mannosyl-glycoprotein beta-1,4-N-acetylglucosaminyltransferase
2.4.1.144-RXN.e (rxn37924): UDP-N-acetylglucosamine + b-D-mannosyl-R <=> UDP + H+ + NAc-glucosaminyl-b-D-mannosyl-R. EC 2.4.1.144; MetaCyc 2.4.1.144-RXN; also called GnTIII; N-acetylglucosaminyltransferase III; N-glycosyl-oligosaccharide-glycoprotein N-acetylglucosaminyltransferase III; UDP-N-acetyl-D-glucosamine:beta-D-mannosyl-glycoprotein 4-beta-N-acetyl-D-glucosaminyltransferase; obsolete duplicate of rxn17524
III (rxn38439): UDP-N-acetylglucosamine + DI-N-ACETYL-BETA-D-GLUCOSAMINYL <=> UDP + H+ + TRI-N-ACETYL-BETA-D-GLUCOSAMINYL. EC 2.4.1.144; MetaCyc RXN-7871; also called N-glycosyl-oligosaccharide-glycoprotein N-acetylglucosaminyltransferase; beta-1,4-mannosyl-glycoprotein beta-1,4-N-acetylglucosaminyltransferase; obsolete duplicate of rxn24491
unnamed reaction (rxn48086): UDP-N-acetylglucosamine + 2-2-N-linked-Glycan <=> UDP + H+ + 2-4-2-N-linked-Glycan. EC 2.4.1.144; MetaCyc 2.4.1.144-RXN
UDP-N-acetyl-D-glucosamine:3-[2-(N-acetyl-beta-D-glucosaminyl)-alpha-D-mannosyl]-glycoprotein 4-beta-N-acetyl-D-glucosaminyltransferase (rxn03186): UDP-N-acetylglucosamine + 3-(2-[N-Acetyl-beta-D-glucosaminyl]-alpha-D-mannosyl)-beta-D- mannosyl-R <=> UDP + H+ + 3-(2,4-Bis[N-acetyl-beta-D-glucosaminyl]-alpha-D-mannosyl)-beta-D- mannosyl-R. EC 2.4.1.145; KEGG R04662; also called 4-beta-N-acetyl-D-glucosaminyltransferase; UDP-N-acetyl-D-glucosamine:3-[2-(N-acetyl-beta-D-glucosaminyl)-; alpha-D-mannosyl]-glycoprotein
GnTIV (rxn17525): UDP-N-acetylglucosamine + NAc-Glc-Man-Man-R <=> UDP + H+ + Bis-NAC-GLC-Man-Man-R. EC 2.4.1.145; MetaCyc 2.4.1.145-RXN; also called N-acetylglucosaminyltransferase IV; N-glycosyl-oligosaccharide-glycoprotein N-acetylglucosaminyltransferase IV; UDP-N-acetyl-D-glucosamine:3-[2-(N-acetyl-beta-D-glucosaminyl)-alpha-D-mannosyl]-glycoprotein 4-beta-N-acetyl-D-glucosaminyltransferase; alpha-1,3-mannosyl-glycoprotein 4-beta-N-acetylglucosaminyltransferase
IV (rxn24492): UDP-N-acetylglucosamine + GLUCOSAMINYL-ETCETERA-MANNOSYL-R <=> UDP + GLUCOSAMINYL-14-ETCETERA-MANNOSYL-R. EC 2.4.1.145; MetaCyc RXN-7873; also called N-glycosyl-oligosaccharide-glycoprotein N-acetylglucosaminyltransferase; alpha-1,3-mannosyl-glycoprotein beta-1,4-N-acetylglucosaminyltransferase; not balanced as written (MI:H:-1/R:1|CI:-1)
unnamed reaction (rxn44803): UDP-N-acetylglucosamine + 2-2-N-linked-Glycan <=> UDP + H+ + 24-2-N-linked-Glycan. EC 2.4.1.145; MetaCyc 2.4.1.145-RXN
UDP-N-acetyl-D-glucosamine:O-glycosyl-glycoprotein (rxn03171): UDP-N-acetylglucosamine + beta-D-Galactosyl-1,3-(N-acetyl-D-glucosaminyl-1,6)-N-acetyl-D- galactosaminyl-R <=> UDP + H+ + N-Acetyl-beta-D-glucosaminyl-1,3-beta-D-galactosyl-1,3-(N-acetyl- beta-D-glucosaminyl-1,6)-N-acetyl-D-galactosaminyl-R. EC 2.4.1.146; also called (N-acetyl-D-glucosamine to -D-galactose of; beta-D-galactosyl-1,3-(N-acetyl-D-glucosaminyl-1,6)-N-acetyl-D-; galactosaminyl-R) beta-1,3-N-acetyl-D-glucosaminyltransferase
UDP-N-acetyl-D-glucosamine:O-glycosyl-glycoprotein (N-acetyl-D-glucosamine to -D-galactose of beta-D-galactosyl-1,3-(N-acetyl-D-glucosaminyl-1,6)-N-acetyl-D-galactosaminyl-R) beta-1,3-N-acetyl-D-glucosaminyltransferase (rxn11613): UDP-N-acetylglucosamine + beta-D-Galactosyl-1,3-(N-acetyl-beta-D-glucosaminyl-1,6)-N-acetyl-D- galactosaminyl-R <=> UDP + H+ + N-Acetyl-beta-D-glucosaminyl-1,3-beta-D-galactosyl-1,3-(N-acetyl- beta-D-glucosaminyl-1,6)-N-acetyl-D-galactosaminyl-R. EC 2.4.1.146; KEGG R04636
beta-1,3-galactosyl-O-glycosyl-glycoprotein beta-1,3-N-acetylglucosaminyltransferase (rxn17526): UDP-N-acetylglucosamine + GALACTOSYL-BETA-GALACTOSAMINYL-R <=> UDP + H+ + N-ACETYL-ETCETERA-GALACTOSAMINYL-R. EC 2.4.1.146; MetaCyc 2.4.1.146-RXN; also called O-glycosyl-oligosaccharide-glycoprotein N-acetylglucosaminyltransferase II; UDP-N-acetyl-D-glucosamine:O-glycosyl-glycoprotein (N-acetyl-D-glucosamine to -D-galactose of beta-D-galactosyl-1,3-(N-acetyl-D-glucosaminyl-1,6)-N-acetyl-D-galactosaminyl-R) beta-1,3-N-acetyl-D-glucosaminyltransferase; UDP-N-acetyl-D-glucosamine:beta-D-galactosyl-(1->3)-[N-acetyl-D-glucosaminyl-(1->6)]-N-acetyl-D-galactosaminyl-R 3-beta-N-acetyl-D-glucosaminyltransferase; elongation 3beta-GalNAc-transferase; not balanced as written (MI:C:3/H:4/N:1/O:1/R:2|CI:1)
unnamed reaction (rxn41203): UDP-N-acetylglucosamine + Core2 <=> UDP + H+ + N-ACETYL-ETCETERA-GALACTOSAMINYL-R. EC 2.4.1.146; MetaCyc 2.4.1.146-RXN
UDP-N-acetyl-D-glucosamine:O-glycosyl-glycoprotein (N-acetyl-D-glucosamine to N-acetyl-D-galactosaminyl-R) beta-1,3-N-acetyl-D-glucosaminyltransferase (rxn06396): UDP-N-acetylglucosamine + N-Acetyl-D-galactosaminyl-R <=> UDP + H+ + N-Acetyl-beta-D-glucosaminyl-1,3-N-acetyl-D-galactosaminyl-R. EC 2.4.1.147; KEGG R03513; also called (N-acetyl-D-glucosamine to N-acetyl-D-galactosaminyl-R); beta-1,3-N-acetyl-D-glucosaminyltransferase
O-glycosyl-oligosaccharide-glycoprotein N-acetylglucosaminyltransferase III (rxn17527): UDP-N-acetylglucosamine + D-Gal-NAc--Glycoproteins <=> UDP + H+ + GLUCOSAMINYL-13-N-ETCETERA-GALACTOSAMINY. EC 2.4.1.147; MetaCyc 2.4.1.147-RXN; also called Core 3beta-GlcNAc-transferase; UDP-N-acetyl-D-glucosamine:N-acetyl-beta-D-galactosaminyl-R 3-beta-N-acetyl-D-glucosaminyltransferase; UDP-N-acetyl-D-glucosamine:O-glycosyl-glycoprotein (N-acetyl-D-glucosamine to N-acetyl-D-galactosaminyl-R) beta-1,3-N-acetyl-D-glucosaminyltransferase; acetylgalactosaminyl-O-glycosyl-glycoprotein beta-1,3-N-acetylglucosaminyltransferase
UDP-N-acetyl-D-glucosamine:O-oligosaccharide-glycoprotein (N-acetyl-D-glucosamine to N-acetyl-D-galactosamine of N-acetyl-beta-D-glucosaminyl-1,3-N-acetyl-D-galactosaminyl-R) beta-1,6-N-acetyl-D-glucosaminyltransferase (rxn06397): UDP-N-acetylglucosamine + N-Acetyl-beta-D-glucosaminyl-1,3-N-acetyl-D-galactosaminyl-R <=> UDP + H+ + N-Acetyl-beta-D-glucosaminyl-1,6-(N-acetyl-beta-D-glucosaminyl-1,3)- N-acetyl-D-galactosaminyl-R. EC 2.4.1.148; KEGG R03514; also called (N-acetyl-D-glucosamine to N-acetyl-D-galactosamine of; N-acetyl-beta-D-glucosaminyl-1,3-N-acetyl-D-galactosaminyl-R); UDP-N-acetyl-D-glucosamine:O-oligosaccharide-glycoprotein; beta-1,6-N-acetyl-D-glucosaminyltransferase
O-glycosyl-oligosaccharide-glycoprotein N-acetylglucosaminyltransferase IV (rxn17528): UDP-N-acetylglucosamine + GLUCOSAMINYL-13-N-ETCETERA-GALACTOSAMINY <=> UDP + H+ + GLUCOSAMINYL-16-ETCETERA-GALACTOSAMINYL-. EC 2.4.1.148; MetaCyc 2.4.1.148-RXN; also called UDP-N-acetyl-D-glucosamine:N-acetyl-beta-D-glucosaminyl-(1->3)-N-acetyl-D-galactosaminyl-R 6-beta-N-acetyl-D-glucosaminyltransferase; UDP-N-acetyl-D-glucosamine:O-oligosaccharide-glycoprotein (N-acetyl-D-glucosamine to N-acetyl-D-galactosamine of N-acetyl-beta-D-glucosaminyl-1,3-N-acetyl-D-galactosaminyl-R) beta-1,6-N-acetyl-D-glucosaminyltransferase; acetylgalactosaminyl-O-glycosyl-glycoprotein beta-1,6-N-acetylglucosaminyltransferase; core 4 beta6-GalNAc-transferase
UDP-N-acetyl-D-glucosamine:beta-D-galactosyl-1,4-N-acetyl-beta-D-glucosaminyl-1,3-beta-D-galactosyl-1,4-beta-D-glucosylceramide beta-1,3-acetylglucosaminyltransferase (rxn03183): UDP-N-acetylglucosamine + D-Galactosyl-1,4-N-acetyl-beta-D-glucosaminyl-1,3-beta-D-galactosyl- 1,4-beta-D-glucosylceramide <=> UDP + H+ + N-Acetyl-D-glucosaminyl-1,3-beta-D-galactosyl-1,4-N-acetyl-beta-D- glucosaminyl-1,3-beta-D-galactosyl-1,4-beta-D-glucosylceramide. EC 2.4.1.149, 2.4.1.163; KEGG R04659; also called UDP-N-acetyl-D-glucosamine:beta-D-galactosyl-1,4-N-acetyl-beta-D-; beta-1,3-acetylglucosaminyltransferase; glucosaminyl-1,3-beta-D-galactosyl-1,4-beta-D-glucosylceramide
UDP-N-acetyl-D-glucosamine:beta-D-galactosyl-1,4-N-acetyl-D-glucosamine beta-1,3-acetyl-D-glucosaminyltransferase (rxn06242): UDP-N-acetylglucosamine + beta-D-Galactosyl-1,4-N-acetyl-D-glucosaminyl-R <=> UDP + H+ + N-Acetyl-beta-D-glucosaminyl-1,3-beta-D-galactosyl-1,4-N-acetyl-D- glucosaminyl-R. EC 2.4.1.149; KEGG R02789; also called UDP-N-acetyl-D-glucosamine:beta-D-galactosyl-1,4-N-acetyl-D-; glucosamine beta-1,3-acetyl-D-glucosaminyltransferase
poly-N-acetyllactosamine extension enzyme (rxn17529): UDP-N-acetylglucosamine + B-D-Gal-14-B-D-NAcGln-Glglycopeptides <=> UDP + H+ + N-ACETYL-BETA-D-GLUCOSAMINYL-13-ETCETERA. EC 2.4.1.149; MetaCyc 2.4.1.149-RXN; also called Galbeta1->4GlcNAc-R beta1->3 N-acetylglucosaminyltransferase; GnTE; N-acetyllactosamine beta(1-3)N-acetylglucosaminyltransferase; N-acetyllactosaminide beta-1,3-N-acetylglucosaminyltransferase; not balanced as written (MI:C:-14/H:-23/N:-1/O:-10)
unnamed reaction (rxn42272): UDP-N-acetylglucosamine + D-Galactosyl-1,4-N-acetyl-beta-D-glucosaminyl-1,3-beta-D-galactosyl- 1,4-beta-D-glucosylceramide <=> UDP + H+ + N-ACETYL-D-GLUCOSAMINYL-13-BETA-D-GALAC. EC 2.4.1.149; MetaCyc 2.4.1.163-RXN
UDP-N-acetyl-D-glucosamine:beta-D-galactosyl-1,4-N-acetyl-D-glucosaminide beta-1,6-N-acetyl-D-glucosaminyltransferase (rxn06243): UDP-N-acetylglucosamine + beta-D-Galactosyl-1,4-N-acetyl-D-glucosaminyl-R <=> UDP + H+ + N-Acetyl-beta-D-glucosaminyl-1,6-beta-D-galactosyl-1,4-N-acetyl-D- glucosaminyl-R. EC 2.4.1.150; KEGG R02790; also called UDP-N-acetyl-D-glucosamine:beta-D-galactosyl-1,4-N-acetyl-D-; glucosaminide beta-1,6-N-acetyl-D-glucosaminyltransferase
Galbeta1->4GlcNAc-R beta1->6 N-acetylglucosaminyltransferase (rxn17530): UDP-N-acetylglucosamine + B-D-Gal-14-B-D-NAcGln-Glglycopeptides <=> UDP + H+ + N-ACETYL-BETA-D-GLUCOSAMINYL-16-ETCETERA. EC 2.4.1.150; MetaCyc 2.4.1.150-RXN; also called N-acetylglucosaminyltransferase; N-acetyllactosaminide beta-1,6-N-acetylglucosaminyl-transferase; UDP-GlcNAc:Gal-R, beta-D-6-N-acetylglucosaminyltransferasel UDP-N-acetyl-D-glucosamine:beta-D-galactosyl-1,4-N-acetyl-D-glucosaminide beta-1,6-N-acetyl-D-glucosaminyltransferase; UDP-N-acetyl-D-glucosamine:beta-D-galactosyl-(1->4)-N-acetyl-D-glucosaminide 6-beta-N-acetyl-D-glucosaminyltransferase; not balanced as written (MI:C:-14/H:-23/N:-1/O:-10)
unnamed reaction (rxn45065): UDP-N-acetylglucosamine + i-Antigens <=> UDP + H+ + CPD-16494. EC 2.4.1.150; MetaCyc 2.4.1.150-RXN; Rhea 54820, 54821, 54822, 54823
GDP-L-fucose:1,4-beta-D-galactosyl-N-acetyl-D-glucosaminyl-R 3-L-fucosyltransferase (rxn06400): GDP-L-fucose + 1,4-beta-Galactosyl-N-acetyl-D-glucosaminyl-R <=> GDP + H+ + 1,4-beta-D-Galactosyl-(alpha-1,3-L-fucosyl)-N-acetyl-D-glucosaminyl- R. EC 2.4.1.152; KEGG R03519; also called 3-L-fucosyltransferase; GDP-L-fucose:1,4-beta-D-galactosyl-N-acetyl-D-glucosaminyl-R
plasma alpha-3-fucosyltransferase (rxn19749): B-D-Gal-14-B-D-NAcGln-Glglycopeptides + GUANOSINE_DIPHOSPHATE_FUCOSE <=> GDP + H+ + CPD-8594. EC 2.4.1.152; MetaCyc GALACTOSIDE-3-FUCOSYLTRANSFERASE-RXN; also called 4-galactosyl-N-acetylglucosaminide 3-alpha-L-fucosyltransferase; GDP-L-fucose:1,4-beta-D-galactosyl-N-acetyl-D-glucosaminyl-R 3-L-fucosyltransferase; GDP-beta-L-fucose:(1->4)-beta-D-galactosyl-N-acetyl-D-glucosaminyl-R 3-alpha-L-fucosyltransferase; GDP-beta-L-fucose:1,4-beta-D-galactosyl-N-acetyl-D-glucosaminyl-R 3-L-fucosyltransferase; not balanced as written (MI:C:-14/H:-23/N:-1/O:-10)